An enzyme

Reaction:
  geranylfarnesyl diphosphate = somaliensene A + diphosphate

Reactions in KEGG:
  all-trans-Pentaprenyl diphosphate <=> Somaliensene A + Diphosphate (R13231)

Substrates:
  geranylfarnesyl diphosphate

Products:
  somaliensene A; diphosphate

This enzyme is somaliensene A synthase.
EC 4.2.3.216
Class: Lyases > Carbon-oxygen lyases > Acting on phosphates
Systematic name: geranylfarnesyl-diphosphate diphosphate-lyase (cyclizing, somaliensene A-forming)
Also called: stsC (gene name)

Comment:
  A sesterterpenoid synthase enzyme isolated from the bacterium Streptomyces somaliensis. The enzyme also produces somalensene B (cf. EC 4.2.3.217, somaliensene B synthase).

Orthologs:
  somaliensene A/B synthase (stsC, K27204)

History:
  EC 4.2.3.216 created 2023

References:
  Yang Y et al. Identification and Characterization of a Membrane-Bound Sesterterpene Cyclase from Streptomyces somaliensis. J Nat Prod 81:1089-1092 (2018) PMID:29553734
